Participants:
- glutaryl-CoA [glutaryl-CoA(5−)]: CHEBI:57378; formula C26H37N7O19P3S, charge -5; SMILES CC(C)(COP(=O)([O-])OP(=O)([O-])OC[C@H]1O[C@@H](n2cnc3c(N)ncnc32)[C@H](O)[C@@H]1OP(=O)([O-])[O-])[C@@H](O)C(=O)NCCC(=O)NCCSC(=O)CCCC(=O)[O-]
- FAD [FAD(3−)]: CHEBI:57692; formula C27H30N9O15P2, charge -3; SMILES Cc1cc2nc3c(=O)[n-]c(=O)nc-3n(C[C@H](O)[C@H](O)[C@H](O)COP(=O)([O-])OP(=O)([O-])OC[C@H]3O[C@@H](n4cnc5c(N)ncnc54)[C@H](O)[C@@H]3O)c2cc1C
- 2 x H(+) [hydron]: CHEBI:15378; formula H, charge 1; SMILES [H+]
- (2E)-butenoyl-CoA [crotonoyl-CoA(4−)]: CHEBI:57332; formula C25H36N7O17P3S, charge -4; SMILES C/C=C/C(=O)SCCNC(=O)CCNC(=O)[C@H](O)C(C)(C)COP(=O)([O-])OP(=O)([O-])OC[C@H]1O[C@@H](n2cnc3c(N)ncnc32)[C@H](O)[C@@H]1OP(=O)([O-])[O-]
- FADH2 [FADH2(2−)]: CHEBI:58307; formula C27H33N9O15P2, charge -2; SMILES Cc1cc2c(cc1C)N(C[C@H](O)[C@H](O)[C@H](O)COP(=O)([O-])OP(=O)([O-])OC[C@H]1O[C@@H](n3cnc4c(N)ncnc43)[C@H](O)[C@@H]1O)c1[nH]c(=O)[nH]c(=O)c1N2
- CO2 [carbon dioxide]: CHEBI:16526; formula CO2, charge 0; SMILES O=C=O
Reaction SMILES (left to right): CC(C)(COP(=O)([O-])OP(=O)([O-])OC[C@H]1O[C@@H](N2C=NC3=C2N=CN=C3N)[C@H](O)[C@@H]1OP(=O)([O-])[O-])[C@@H](O)C(=O)NCCC(=O)NCCSC(=O)CCCC(=O)[O-].CC1=CC2=C(C=C1C)N(C[C@H](O)[C@H](O)[C@H](O)COP(=O)([O-])OP(=O)([O-])OC[C@H]1O[C@@H](N3C=NC4=C3N=CN=C4N)[C@H](O)[C@@H]1O)C1=NC(=O)[N-]C(=O)C1=N2.[H+].[H+]>>C/C=C/C(=O)SCCNC(=O)CCNC(=O)[C@H](O)C(C)(C)COP(=O)([O-])OP(=O)([O-])OC[C@H]1O[C@@H](N2C=NC3=C2N=CN=C3N)[C@H](O)[C@@H]1OP(=O)([O-])[O-].CC1=CC2=C(C=C1C)N(C[C@H](O)[C@H](O)[C@H](O)COP(=O)([O-])OP(=O)([O-])OC[C@H]1O[C@@H](N3C=NC4=C3N=CN=C4N)[C@H](O)[C@@H]1O)C1=C(N2)C(=O)NC(=O)N1.O=C=O
Status: approved, chemically balanced.

These participants make up RHEA:30847: glutaryl-CoA + FAD + 2 H(+) = (2E)-butenoyl-CoA + FADH2 + CO2
Cross-references: Reactome R-HSA-71046.7; KEGG R02487
